EC 2.3.2.5: glutaminyl-peptide cyclotransferase (BRENDA) (part 9 of 10)
Reaction: L-glutaminyl-peptide = 5-Oxoprolyl-peptide + NH3

Subunits:
- enzyme contains extensive beta-sheet structure and is likely to have only short immobile loops connecting ist beta-strands; Carica papaya [Oberg 1998]
- x * 29900, MALDI-TOF mass spectrometry; Zymomonas mobilis [Carrillo 2010]
- x * 30000, SDS-PAGE; Zymomonas mobilis, Myxococcus xanthus [Carrillo 2010]
- x * 31100, MALDI-TOF mass spectrometry; Myxococcus xanthus [Carrillo 2010]
- x * 32980, native, glycosylated enzyme, SDS-PAGE; Carica papaya [Gololobov 1994]
- x * 33000, native, glycosylated enzyme, SDS-PAGE; Carica papaya [Gololobov 1994]
- x * 37000, SDS-PAGE; Homo sapiens [Booth 2003]
- x * 38795, deglycosylated enzyme, MALDI-TOF mass analysis; Homo sapiens [Schilling 2002]
- x * 40000, SDS-PAGE; Homo sapiens [Song 1994]
- x * 40876, calculation from nucleotide sequence; Homo sapiens [Song 1994]
- x * 48000, SDS-PAGE; Homo sapiens, Bos taurus [Cynis 2014]
- x *32000, or x * 34000, SDS-PAGE, different glycosylation forms of recombinant enzyme. x * 29000, SDS-PAGE of deglycosylated enzyme, x * 29381, calculated; Arabidopsis thaliana [Schilling 2007a]
- x *32000, or x * 34000, SDS-PAGE, different glycosylation forms of recombinant enzyme. x * 29000, SDS-PAGE of deglycosylated enzyme, x * 29945, calculated; Solanum tuberosum [Schilling 2007a]

Molecular weight:
- 29000 Da (x *32000, or x * 34000, SDS-PAGE, different glycosylation forms of recombinant enzyme. x * 29000, SDS-PAGE of deglycosylated enzyme, x * 29381, calculated); Arabidopsis thaliana [Schilling 2007a]
- 29000 Da (x *32000, or x * 34000, SDS-PAGE, different glycosylation forms of recombinant enzyme. x * 29000, SDS-PAGE of deglycosylated enzyme, x * 29945, calculated); Solanum tuberosum [Schilling 2007a]
- 29381 Da (x *32000, or x * 34000, SDS-PAGE, different glycosylation forms of recombinant enzyme. x * 29000, SDS-PAGE of deglycosylated enzyme, x * 29381, calculated); Arabidopsis thaliana [Schilling 2007a]
- 29900 Da (x * 29900, MALDI-TOF mass spectrometry); Zymomonas mobilis [Carrillo 2010]
- 29945 Da (x *32000, or x * 34000, SDS-PAGE, different glycosylation forms of recombinant enzyme. x * 29000, SDS-PAGE of deglycosylated enzyme, x * 29945, calculated); Solanum tuberosum [Schilling 2007a]
- 30000 Da (fraction are estimated from plots of Kav against molecular weight using dextran blue, human gamma-globulin, bovine serum albumin and trypsin inhibitor as standards, mass spectrometric analysis of trypsin-digested fractions from chromatography is carried out by liquid chromatography/electrospray quadrupole time-of-flight mass spectrometry); Carica papaya [Cornell 2009]
- 30000 Da (x * 30000, SDS-PAGE); Zymomonas mobilis, Myxococcus xanthus [Carrillo 2010]
- 31100 Da (x * 31100, MALDI-TOF mass spectrometry); Myxococcus xanthus [Carrillo 2010]
- 32980 Da (x * 32980, native, glycosylated enzyme, SDS-PAGE); Carica papaya [Gololobov 1994]
- 33000 Da (x * 33000, native, glycosylated enzyme, SDS-PAGE); Carica papaya [Gololobov 1994]
- 34000 Da (x *32000, or x * 34000, SDS-PAGE, different glycosylation forms of recombinant enzyme. x * 29000, SDS-PAGE of deglycosylated enzyme, x * 29381, calculated); Arabidopsis thaliana [Schilling 2007a]
- 34000 Da (x *32000, or x * 34000, SDS-PAGE, different glycosylation forms of recombinant enzyme. x * 29000, SDS-PAGE of deglycosylated enzyme, x * 29945, calculated); Solanum tuberosum [Schilling 2007a]
- 37000 Da (x * 37000, SDS-PAGE); Homo sapiens [Booth 2003]
- 37520 Da (mass spectrometry analysis); Homo sapiens [Huang 2005b]
- 38795 Da (x * 38795, deglycosylated enzyme, MALDI-TOF mass analysis); Homo sapiens [Schilling 2002]
- 40000 Da (x * 40000, SDS-PAGE); Homo sapiens [Song 1994]
- 40876 Da (x * 40876, calculation from nucleotide sequence); Homo sapiens [Song 1994]
- 48000 Da (x * 48000, SDS-PAGE); Homo sapiens, Bos taurus [Cynis 2014]
- 48500 Da (gel filtration); Bos taurus [Sykes 1999]
- 55000 Da (gel filtration); Sus scrofa [Busby 1987]

pH optimum:
- 6; Zymomonas mobilis [Carrillo 2010]
- 6 (cyclization of glutamic acid); Carica papaya [Schilling 2004]
- 6.8 (EFRH-NH2 as substrate); Homo sapiens [Seifert 2009]
- 7 (assay at); Homo sapiens [Tran 2019]
- 7.2-7.5; Sus scrofa [Busby 1987]
- 7.3 (isoform DromeQC); Drosophila melanogaster [Koch 2012a]
- 7.3 (pituitary enzyme); Bos taurus [Sykes 1999]
- 7.5-7.8 (Gln-peptide as substrate); Homo sapiens [Seifert 2009]
- 7.5-8 (for kcat/KM); Mus musculus, Homo sapiens [Stephan 2009]
- 7.5-8 (isoform isoDromeQC); Drosophila melanogaster [Koch 2012a]
- 7.8-8; Homo sapiens, Carica papaya [Schilling 2003a]
- 8; Bos taurus, Myxococcus xanthus [Fischer 1987, Carrillo 2010]
- 8 (assay at); Homo sapiens [Schlenzig 2018, Pozzi 2018, Hielscher-Michael 2016]
- 8 (cyclization of glutamine); Carica papaya [Schilling 2004]
- 8.5 (enzyme from spleen); Bos taurus [Sykes 1999]
- 8.5 (enzyme is dissolved in phosphate buffer and used with a suspension of lysosomes in 0.154 mol/L NaCl); Carica papaya [Cornell 2009]

pH range:
- activity changes very slightly in the pH range between 4.5 and 10; Carica papaya [Gololobov 1994]
- 6.5-8.3 (pH 6.5: about 50% of maximal activity, pH 8.3: about 40% of maximal activity, pituitary enzyme); Bos taurus [Sykes 1999]
- 7.5-9.3 (pH 7.5: about 55% of maximal activity, pH 9.3: about 45% of maximal activity, enzyme from spleen); Bos taurus [Sykes 1999]

Temperature optimum:
- 25 °C (assay at); Homo sapiens [Pozzi 2018]
- 30 °C (assay at); Homo sapiens [Hielscher-Michael 2016]
- 37 °C (assay at); Homo sapiens [Schlenzig 2018, Tran 2019]

pH stability:
- 3.5-9 (the enzyme possesses relatively high activities between pH 5.0 and 7.5, but exhibits significantly decreased activities above pH 8.0 and below pH 5.0); Xanthomonas campestris [Huang 2010]
- 4 (30°C, 30 min, about 10% loss of activity); Carica papaya [Schilling 2003a]
- 5-6 (30°C, 30 min, about 30% loss of activity); Carica papaya [Schilling 2003a]
- 5.5 (30°C, 30 min, about 70% loss of activity); Homo sapiens [Schilling 2003a]
- 5.5-9 (stable for at least 30 min at 30°C, both native and recombinant enzyme. At pH values below or above, rapid inactivation. 0.02 mM ZnSO4 partially prevents denaturation in the acidic range); Mus musculus [Schilling 2005]
- 6 (30°C, 30 min, about 50% loss of activity); Homo sapiens [Schilling 2003a]
- 6.5 (30°C, 30 min, about 40% loss of activity); Homo sapiens [Schilling 2003a]
- 6.5-8 (30°C, 30 min, about 10% loss of activity); Carica papaya [Schilling 2003a]
- 7-9 (30°C, 30 min, less than 20% loss of activity); Homo sapiens [Schilling 2003a]
- 8.5 (30°C, 30 min, about 20% loss of activity); Carica papaya [Schilling 2003a]
- 9-10 (30°C, 30 min, about 15% loss of activity); Carica papaya [Schilling 2003a]
- 9.5 (30°C, 30 min, about 50% loss of activity); Homo sapiens [Schilling 2003a]

Thermal stability:
- 20-75 °C (the enzyme is only stable below 40°C and exhibits remarkable instability above 50°C); Xanthomonas campestris [Huang 2010]
- 53 °C (melting temperature); Ixodes scapularis [Huang 2014]
- 65 °C (pH 8.8, several hours, no inactivation); Carica papaya [Gololobov 1994]
- 85 °C (heat stability of QCT up to 85°C); Carica papaya [Cornell 2009]

Stability:
- after a 24-h incubation in 1 M guanidine hydrochloride the recombinant enzyme becomes aggregated; Xanthomonas campestris [Huang 2010]
- complete unfolding of the enzyme requires a combination of an acidic medium and chemical denaturant such as urea or guanidine hydrochloride; Carica papaya [Azarkan 2002]
- resistance to denaturation induced by guanidine-HCl; Carica papaya [Zerhouni 1997]
- treatment with trypsin and chymotrypsin at pH 8.2 and 8.0 respectively, for 16 h at 37°C: enzyme is recovered in its native form; Carica papaya [Oberg 1998]

Storage:
- stable for several weeks; Bos taurus [Sykes 1999]

Crystal structure:
- analysis of 23 human sQC structures, diverse PDB IDs, overview; Homo sapiens [Vijayan 2019]
- analysis of several human gQC structures, i.e. PDB IDs 3PB4, 3PB6, 3PB7, 3PB8, and 3PB9, overview; Homo sapiens [Vijayan 2019]
- hanging drop vapor diffusion method, using 0.1 M MES and 30% (w/v) PEG-4000; Myxococcus xanthus [Carrillo 2010]
- hanging drop vapor diffusion method, using 0.1 M sodium acetate pH 4.6, 0.2 M ammonium sulfate and 12% (w/v) PEG-4000; Zymomonas mobilis [Carrillo 2010]
- hanging drop vapor diffusion method, using 10% (w/v) PEG 35000 and 100 mM Tris (pH 8.5) for isoform DromeQC; Drosophila melanogaster [Koch 2012a]
- hanging drop vapor diffusion method, using 100 mM imidazole (pH 8.0), 30% (v/v) 2-methyl-2,4-pentanediol, and 11% (w/v) 4000 PEG; Homo sapiens [Ruiz-Carrillo 2011]
- hanging drop vapor diffusion method, using 100 mM sodium acetate (pH 5.3), 200 mM ammonium sulfate, and 12% (w/v) 2000 MME-PEG; Mus musculus [Ruiz-Carrillo 2011]
- hanging drop vapor diffusion method, using 200 mM MnCl2, 30% (w/v) PEG 4000, and 100 mM Tris (pH 8.5) for isoform isoDromeQC; Drosophila melanogaster [Koch 2012a]
- hanging drop vapor-diffusion method. The space group of the crystal is R32, with typical unit cells of a = b = 119 A and c = 333A, in which an asymmetric unit comprises two human glutaminyl cyclase molecules. Crystal structures of the enzyme bound to inhibitors: 1-vinylimidazole, 1-benzylimidazole and N-omega-acetylhistamine; Homo sapiens [Huang 2005a]
- hanging-drop vapor diffusion; Homo sapiens [Huang 2005b]
- hanging-drop vapour-diffusion method. The crystals belong to the orthorhombic space group P2(1)2(1)2(1), with unit-cell parameters A = 62.82 A, b = 81.23 A, c = 108.17 A and two molecules per asymmetric unit, resolution 1.7 A; Carica papaya [Azarkan 2005]
- hatbox-shaped molecule that forms an unusual five-fold beta-propeller traversed by a central channel; Carica papaya [Guevara 2006]
- mutant enzyme E89A, hanging drop vapor diffusion method, using 50 mM imidazole and 0.8 M sodium citrate, pH 8.7, at 25°C; Xanthomonas campestris [Huang 2010]
- mutant enzyme W207F, hanging drop vapor diffusion method, using 1.7 M (NH4)2SO4, 4% (v/v) dioxane, and 100 mM MES, pH 6.5, at 25°C; Homo sapiens [Huang 2011]
- purified recombinant His-tagged enzyme double mutant Y115E/Y117E in complex with inhibitor SEN177 and Zn2+, vapor diffusion technique, mixing an equal volume of protein sample and precipitant solution, X-ray diffraction structure determination and analysis at 1.72 A resolution, molecular replacement with the structure PDB ID 4YU9 as template, modeling; Homo sapiens [Pozzi 2018]
- sitting drop vapor diffusion method, using 10% (w/v) PEG 8000, 8% (v/v) ethylene glycol, 0.1 M HEPES pH 7.5; Ixodes scapularis [Huang 2014]
- sitting drop vapor diffusion method, using either 30% (w/v) PEG 200, 5% (w/v) PEG 3000, and 0.1 M MES, pH 6.0, or 50% (w/v) PEG 200, 0.2 M MgCl2, and 0.1 M cacodylate, pH 6.5; Homo sapiens [Huang 2011]
- structure determinantion by single wavelength anomalous diffraction technique using sulfur and zinc as anomalous scatterers. The zinc ion present is bound via an octahedral coordination into an elongated cavity along the pseudo 5fold axis of the beta-propeller fold. The active site is located at the C-terminal entrance of the enzymes central tunnel with residues W83, W110, Q24, E69, N155, K225, F22, and F67 in the entrance; Carica papaya [Wintjens 2006]

Cloning:
- cloned into the Escherichia coli expression vectors pMALc2 and pET19b. Expression of this cDNA in either vector results in the production of a glutaminyl cyclase fusion protein which is enzymatically active and reacts with anti-bovine glutaminyl cyclase antisera; Homo sapiens [Song 1994]
- expressed in Escherichia coli BL21(DE3) cells; Zymomonas mobilis, Myxococcus xanthus, Xanthomonas campestris [Carrillo 2010, Huang 2010]
- expressed in Escherichia coli BL21(DE3) CodonPlus-RIL cells; Homo sapiens, Ixodes scapularis [Huang 2011, Huang 2014]
- expressed in Escherichia coli M15 cells (isoform isoDromeQC); Drosophila melanogaster [Koch 2012a]
- expressed in HEK-293 cell, expressed in Pichia pastoris; Homo sapiens [Buchholz 2009]
- expressed in Pichia pastoris; Mus musculus, Homo sapiens, Solanum tuberosum [Seifert 2009]
- expressed in Pichia pastoris strain X33; Homo sapiens [Ruiz-Carrillo 2011, Koch 2012b]
- expressed in Pichia pstoris strain X33 (isoform DromeQC); Drosophila melanogaster [Koch 2012a]
- expression in Drosophila S2 cells; Homo sapiens [Booth 2003]
- expression in Escherichia coli; Homo sapiens [Huang 2005b]
- expression in Escherichia coli as either His-tagged enzyme with three different signal peptides and in fusions with three different signal peptides and in fusion with thioredoxin, glutathione S-transferase, and (pre-)maltose-binding protein. In all cases, the expressed protein is either undetectable or insoluble. Expression in Pichia pastoris of the enzyme fused to the alpha-factor leader results in low levels of activity. Extracellular expression of the enzyme in the insect cell/baculovirus system is sucessfull. Enzyme N-terminally fused to a combined secretion signal/His-tag peptide is correctly processed by the host signal peptidase and the His-tag can subsequently be removed with dipeptidyl peptidase I; Carica papaya [Dahl 2000]
- expression in Pichia pastoris; Arabidopsis thaliana, Solanum tuberosum [Schilling 2007a]
- expression in Pichia pastoris. In Escherichia coli only 50% of the protein does not contain a disulfide bond that is present in the enzyme expressed in Pichia pastoris; Homo sapiens [Schilling 2002]
- h-isoQC, lacking the N-terminal signal anchor and the short cytosolic tail, is expressed as a fusion protein in Escherichia coli; Homo sapiens [Cynis 2008b]
- heterologously expressed in Pichia pastoris and Escherichia coli; Drosophila melanogaster [Schilling 2007b]
- modified N-terminal region, His-tagged version, expressed in Pichia pastoris; Mus musculus, Homo sapiens [Stephan 2009]
- real-time PCR enzyme expression analysis; Homo sapiens [Bender 2019]
- recombinant expression of His-tagged wild-type and mutant enzymes in Escherichia coli strain BL21(DE3); Homo sapiens [Pozzi 2018]
- recombinant expression of His-tagged wild-type enzyme in Escherichia coli strain BL21(DE3); Homo sapiens [Pozzi 2018]
- recombinant expression of wild-type and mutant isoQC in isoQC-deficient HEK-293T cells; Homo sapiens [Wu 2019]
- recombinant expression of wild-type and mutant isozyme sQC; Homo sapiens [Vijayan 2019]
- sequence analysis, real-time PCR enzyme expression analysis; Porphyromonas gingivalis [Bender 2019]
- transcriptomic analysis, DNA and amino acid sequence determination and analysis, sequence comparisons; Conus araneosus, Conus frigidus, Conus litteratus, Conus monile, Conus amadis, Conus miles [Vijayasarathy 2018]

Purification:
- chelating Sepharose column chromatography and butyl Sepharose column chromatography; Homo sapiens [Ruiz-Carrillo 2011]
- enzyme is semi-purified from latex crude extracts by ion exchange chromatography on a CM Sephadex column C-50 and gel filtration; Carica papaya [Cornell 2009]
- hanging-drop vapour-diffusion method, wild-type and mutant enzymes; Homo sapiens [Huang 2008]
- His-tagged version; Homo sapiens [Stephan 2009]
- hydrophobic interaction chromatography, ion exchange chromatography, gel filtration; Mus musculus [Stephan 2009]
- Ni-NTA column chromatography; Xanthomonas campestris [Huang 2010]
- Ni-NTA column chromatography and Sephacryl S-100 gel filtration; Homo sapiens, Ixodes scapularis [Huang 2011, Huang 2014]
- of 6His-tagged enzyme expressed in Pichia pastoris and enzyme expressed in Escherichia coli; Homo sapiens [Schilling 2002]
- partial; Bos taurus [Sykes 1999]
- Q-Sepharose column chromatography; Zymomonas mobilis, Myxococcus xanthus [Carrillo 2010]
- recombinant enzyme; Mus musculus [Schilling 2005]
- recombinant His-tagged wild-type and mutant enzymes from Escherichia coli strain BL21(DE3) by nickel affinity chromatography; Homo sapiens [Pozzi 2018]
- recombinant His-tagged wild-type enzyme from Escherichia coli strain BL21(DE3) by nickel affinity chromatography; Homo sapiens [Pozzi 2018]

Application:
- drug development (QCT would be suitable for enzyme therapy in gluten intolerance and appear to have synergistic action with porcine intestinal extracts, potential for enzyme therapy in coeliac disease); Carica papaya [Cornell 2009]
- drug development (development of hQC enzyme inhibitors, 5,6-dimethoxy-N-(3-(5-methyl-1H-imidazol-1-yl)propyl)-1Hbenzo[d]imidazol-2-amine is a potential drug for treatment of Alzheimer's disease); Homo sapiens [Tran 2019]
- drug development (development of small molecule inhibitors of glutaminyl cyclase and isoglutaminyl cyclase for Alzheimers disease); Homo sapiens [Xu 2019]
- drug development (glutaminyl cyclase is a drug target to diminish pE-Abeta formation); Mus musculus [Hartlage-Ruebsamen 2018]
- drug development (the enzyme is a potential target for the development of novel anti-Alzheimer disease agents. Phenol-40 (R1-), C5-OH (R2-) and C7-OH (R3-) modified apigenin derivatives are synthesized and evaluated as another class of human QC (hQC) inhibitors); Homo sapiens [Li 2016]
- medicine (hQC isozymes, sQC and gQC, inhibition is considered to be an attractive strategy to prevent the formation of pGlu-Abeta and to reduce neuroinflammation and provides an opportunity for the treatment of Alzheimer disease); Homo sapiens [Vijayan 2019]
- medicine (inhibition of glutaminyl cyclase offers a new therapeutic option for the treatment of Alzheimers disease and provides implications for other amyloidoses, such as familial Danish dementia); Homo sapiens [Schilling 2008b]
- medicine (the development of hQC enzyme inhibitors can prevent the self-aggregation of Abeta peptides, resulting in impeding Alzheimer's disease); Homo sapiens [Tran 2019]
- medicine (the enzyme is a pharmacological target for Alzheimers disease therapy); Mus musculus, Homo sapiens [Hartlage-Ruebsamen 2011]
- pharmacology (Abeta38, Abeta40 and angiogenesis mediators Flt1, Tie2, VEGFD, CAM-1 and ICAM-1 are potential pharmacodynamic markers of glutaminyl cyclase (QC) inhibition, because their levels closely correlate with QC activity in Alzheimer's disease patients. The addition of QC activity to core diagnostic cerebrospinal fluid (CSF) biomarkers may be of specific interest in clinical cases with discordant imaging and biochemical biomarker results. Core CSF diagnostic biomarkers (Abeta42, tau and p-tau) are not part of the diagnostic workup); Homo sapiens [Bridel 2017]
- pharmacology (glutaminyl cyclase is a drug target to diminish pE-Abeta formation); Mus musculus [Hartlage-Ruebsamen 2018]
- pharmacology (the glutaminyl-peptide cyclotransferase-like protein (QPCTL) is a target to interfere with the CD47 pathway and thereby augment antibody therapy of cancer); Homo sapiens [Logtenberg 2019]

References:
[Busby 1987] Busby, W.H.; Quackenbush, G.E.; Humm, J.; Youngblood, W.W.; Kizer, J.S. An enzyme(s) that converts glutaminyl-peptides into pyroglutamyl-peptides. Presence in pituitary, brain, adrenal medulla, and lymphocytes (1987), J. Biol. Chem., 262, 8532-8536.
[Fischer 1987] Fischer, W.H.; Spiess, J. Identification of a mammalian glutaminyl cyclase converting glutaminyl into pyroglutamyl peptides (1987), Proc. Natl. Acad. Sci. USA, 84, 3628-3632.
[Oberg 1998] Oberg, K.A.; Ruysschaert, J.M.; Azarkan, M.; Smolders, N.; Zerhouni, S.; Wintjens, R.; Amrani, A.; Looze, Y. Papaya glutamine cyclase, a plant enzyme highly resistant to proteolysis, adopts an all-b conformation (1998), Eur. J. Biochem., 258, 214-222.
[Sykes 1999] Sykes, P.A.; Watson, S.J.; Temple, J.S.; Bateman, R.C., Jr. Evidence for tissue-specific forms of glutaminyl cyclase (1999), FEBS Lett., 455, 159-161.
[Gololobov 1994] Gololobov, M.Y.; Song, I.; Wang, W.; Bateman, R.C.M. Steady-state kinetics of glutamine cyclotransferase (1994), Arch. Biochem. Biophys., 309, 300-307.
[Dahl 2000] Dahl, S.W.; Slaughter, C.; Lauritzen, C.; Bateman, R.C., Jr.; Connerton, I.; Pedersen, J. Carica papaya glutamine cyclotransferase belongs to a novel plant enzyme subfamily: cloning and characterization of the recombinant Enzyme (2000), Protein Expr. Purif., 20, 27-36.
[Song 1994] Song, I.; Chuang, C.Z.; Bateman, J.R.C. Molecular cloning, sequence analysis and expression of human pituitary glutaminyl cyclase (1994), J. Mol. Endocrinol., 13, 77-86.
[Schilling 2002] Schilling, S.; Hoffmann, T.; Rosche, F.; Manhart, S.; Wasternack, C.; Demuth, H.U. Heterologous expression and characterization of human glutaminyl cyclase: evidence for a disulfide bond with importance for catalytic activity (2002), Biochemistry, 41, 10849-10857.
[Zerhouni 1997] Zerhouni, S.; Amrani, A.; Nijs, M.; Vandermeers, A.; Looze, Y. Purification and characterization of the plant glutaminyl-peptide cyclotransferase isolated from papaya latex (1997), Int. J. Bio-Chromatogr., 3, 189-206.
[Azarkan 2002] Azarkan, M.; Amrani, A.; Zerhouni, S.; Oberg, K.A.; Ruysschaert, J.M.; Wintjens, R.; Looze, Y. Evidence that thermodynamic stability of papaya glutamine cyclase is only marginal (2002), Biopolymers, 65, 325-335.
[Azarkan 2005] Azarkan, M.; Clantin, B.; Bompard, C.; Belrhali, H.; Baeyens-Volant, D.; Looze, Y.; Villeret, V.; Wintjens, R. Crystallization and preliminary X-ray diffraction studies of the glutaminyl cyclase from Carica papaya latex (2005), Acta Crystallogr. Sect. F, F61, 59-61.
[Schilling 2003a] Schilling, S.; Manhart, S.; Hoffmann, T.; Ludwig, H.H.; Wasternack, C.; Demuth, H.U. Substrate specificity of glutaminyl cyclases from plants and animals (2003), Biol. Chem., 384, 1583-1592.
[Schilling 2004] Schilling, S.; Hoffmann, T.; Manhart, S.; Hoffmann, M.; Demuth, H.U. Glutaminyl cyclases unfold glutamyl cyclase activity under mild acid conditions (2004), FEBS Lett., 563, 191-196.
[Huang 2005a] Huang, K.F.; Liu, Y.L.; Cheng, W.J.; Ko, T.P.; Wang, A.H. Crystal structures of human glutaminyl cyclase, an enzyme responsible for protein N-terminal pyroglutamate formation (2005), Proc. Natl. Acad. Sci. USA, 102, 13117-13122.
[Booth 2003] Booth, R.E.; Misquitta, S.A.; Bateman, R.C., Jr. Human pituitary glutaminyl cyclase: expression in insect cells and dye affinity purification (2003), Protein Expr. Purif., 32, 141-146.
[Huang 2005b] Huang, K.F.; Liu, Y.L.; Wang, A.H. Cloning, expression, characterization, and crystallization of a glutaminyl cyclase from human bone marrow: a single zinc metalloenzyme (2005), Protein Expr. Purif., 43, 65-72.
[Schilling 2005] Schilling, S.; Cynis, H.; von Bohlen, A.; Hoffmann, T.; Wermann, M.; Heiser, U.; Buchholz, M.; Zunkel, K.; Demuth, H.U. Isolation, catalytic properties, and competitive inhibitors of the zinc-dependent murine glutaminyl cyclase (2005), Biochemistry, 44, 13415-13424.
[Guevara 2006] Guevara, T.; Mallorqui-Fernandez, N.; Garcia-Castellanos, R.; Garcia-Pique, S.; Ebert Petersen, G.; Lauritzen, C.; Pedersen, J.; Arnau, J.; Gomis-Rueth, F.X.; Sola, M. Papaya glutamine cyclotransferase shows a singular five-fold beta-propeller architecture that suggests a novel reaction mechanism (2006), Biol. Chem., 387, 1479-1486.
[Schilling 2007a] Schilling, S.; Stenzel, I.; von Bohlen, A.; Wermann, M.; Schulz, K.; Demuth, H.U.; Wasternack, C. Isolation and characterization of the glutaminyl cyclases from Solanum tuberosum and Arabidopsis thaliana: implications for physiological functions (2007), Biol. Chem., 388, 145-153.
[Wintjens 2006] Wintjens, R.; Belrhali, H.; Clantin, B.; Azarkan, M.; Bompard, C.; Baeyens-Volant, D.; Looze, Y.; Villeret, V. Crystal structure of papaya glutaminyl cyclase, an archetype for plant and bacterial glutaminyl cyclases (2006), J. Mol. Biol., 357, 457-470.
[Huang 2008] Huang, K.F.; Wang, Y.R.; Chang, E.C.; Chou, T.L.; Wang, A.H. A conserved hydrogen-bond network in the catalytic centre of animal glutaminyl cyclases is critical for catalysis (2008), Biochem. J., 411, 181-190.
[Schilling 2007b] Schilling, S.; Lindner, C.; Koch, B.; Wermann, M.; Rahfeld, J.U.; von Bohlen, A.; Rudolph, T.; Reuter, G.; Demuth, H.U. Isolation and characterization of glutaminyl cyclases from Drosophila: evidence for enzyme forms with different subcellular localization (2007), Biochemistry, 46, 10921-10930.
[Cynis 2008b] Cynis, H.; Rahfeld, J.U.; Stephan, A.; Kehlen, A.; Koch, B.; Wermann, M.; Demuth, H.U.; Schilling, S. Isolation of an isoenzyme of human glutaminyl cyclase: retention in the Golgi complex suggests involvement in the protein maturation machinery (2008), J. Mol. Biol., 379, 966-980.
[Schilling 2008b] Schilling, S.; Zeitschel, U.; Hoffmann, T.; Heiser, U.; Francke, M.; Kehlen, A.; Holzer, M.; Hutter-Paier, B.; Prokesch, M.; Windisch, M.; Jagla, W.; Schlenzig, D.; Lindner, C.; Rudolph, T.; Reuter, G.; Cynis, H.; Montag, D.; Demuth, H.U.; Rossner, S. Glutaminyl cyclase inhibition attenuates pyroglutamate Abeta and Alzheimers disease-like pathology (2008), Nat. Med., 14, 1106-1111.
[Cornell 2009] Cornell, H.J.; Doherty, W.; Stelmasiak, T. Papaya latex enzymes capable of detoxification of gliadin (2009), Amino Acids, 38, 155-165.
[Seifert 2009] Seifert, F.; Schulz, K.; Koch, B.; Manhart, S.; Demuth, H.U.; Schilling, S. Glutaminyl cyclases display significant catalytic proficiency for glutamyl substrates (2009), Biochemistry, 48, 11831-11833.
[Stephan 2009] Stephan, A.; Wermann, M.; Von Bohlen, A.; Koch, B.; Cynis, H.; Demuth, H.; Schilling, S. Mammalian glutaminyl cyclases and their isoenzymes have identical enzymatic characteristics (2009), FEBS J., 276, 6522-6536.
[Buchholz 2009] Buchholz, M.; Hamann, A.; Aust, S.; Brandt, W.; Boehme, L.; Hoffmann, T.; Schilling, S.; Demuth, H.U.; Heiser, U. Inhibitors for human glutaminyl cyclase by structure based design and bioisosteric replacement (2009), J. Med. Chem., 52, 7069-7080.
[Hartlage-Ruebsamen 2011] Hartlage-Ruebsamen, M.; Morawski, M.; Waniek, A.; Jaeger, C.; Zeitschel, U.; Koch, B.; Cynis, H.; Schilling, S.; Schliebs, R.; Demuth, H.U.; Rossner, S. Glutaminyl cyclase contributes to the formation of focal and diffuse pyroglutamate (pGlu)-Abeta deposits in hippocampus via distinct cellular mechanisms (2011), Acta Neuropathol., 121, 705-719.
[Ruiz-Carrillo 2011] Ruiz-Carrillo, D.; Koch, B.; Parthier, C.; Wermann, M.; Dambe, T.; Buchholz, M.; Ludwig, H.H.; Heiser, U.; Rahfeld, J.U.; Stubbs, M.T.; Schilling, S.; Demuth, H.U. Structures of glycosylated mammalian glutaminyl cyclases reveal conformational variability near the active center (2011), Biochemistry, 50, 6280-6288.
[Koch 2012a] Koch, B.; Kolenko, P.; Buchholz, M.; Ruiz Carrillo, D.; Parthier, C.; Wermann, M.; Rahfeld, J.U.; Reuter, G.; Schilling, S.; Stubbs, M.T.; Demuth, H.U. Crystal structures of glutaminyl cyclases (QCs) from Drosophila melanogaster reveal active site conservation between insect and mammalian QCs (2012), Biochemistry, 51, 7383-7392.
[Carrillo 2010] Carrillo, D.R.; Parthier, C.; Jaenckel, N.; Grandke, J.; Stelter, M.; Schilling, S.; Boehme, M.; Neumann, P.; Wolf, R.; Demuth, H.U.; Stubbs, M.T.; Rahfeld, J.U. Kinetic and structural characterization of bacterial glutaminyl cyclases from Zymomonas mobilis and Myxococcus xanthus (2010), Biol. Chem., 391, 1419-1428.
[Koch 2012b] Koch, B.; Buchholz, M.; Wermann, M.; Heiser, U.; Schilling, S.; Demuth, H.U. Probing secondary glutaminyl cyclase (QC) inhibitor interactions applying an in silico-modeling/site-directed mutagenesis approach: implications for drug development (2012), Chem. Biol. Drug Des., 80, 937-946.
[Huang 2011] Huang, K.F.; Liaw, S.S.; Huang, W.L.; Chia, C.Y.; Lo, Y.C.; Chen, Y.L.; Wang, A.H. Structures of human Golgi-resident glutaminyl cyclase and its complexes with inhibitors reveal a large loop movement upon inhibitor binding (2011), J. Biol. Chem., 286, 12439-12449.
[Huang 2010] Huang, W.L.; Wang, Y.R.; Ko, T.P.; Chia, C.Y.; Huang, K.F.; Wang, A.H. Crystal structure and functional analysis of the glutaminyl cyclase from Xanthomonas campestris (2010), J. Mol. Biol., 401, 374-388.
[Huang 2014] Huang, K.F.; Hsu, H.L.; Karim, S.; Wang, A.H. Structural and functional analyses of a glutaminyl cyclase from Ixodes scapularis reveal metal-independent catalysis and inhibitor binding (2014), Acta Crystallogr. Sect. D, 70, 789-801.
[Cynis 2014] Cynis, H.; Funkelstein, L.; Toneff, T.; Mosier, C.; Ziegler, M.; Koch, B.; Demuth, H.U.; Hook, V. Pyroglutamate-amyloid-beta and glutaminyl cyclase are colocalized with amyloid-beta in secretory vesicles and undergo activity-dependent, regulated secretion (2014), Neurodegener. Dis., 14, 85-97.
[Bridel 2017] Bridel, C.; Hoffmann, T.; Meyer, A.; Durieux, S.; Koel-Simmelink, M.A.; Orth, M.; Scheltens, P.; Lues, I.; Teunissen, C.E. Glutaminyl cyclase activity correlates with levels of Abeta peptides and mediators of angiogenesis in cerebrospinal fluid of Alzheimers disease patients (2017), Alzheimers Res. Ther., 9, 38 .
[Bender 2019] Bender, P.; Egger, A.; Westermann, M.; Taudte, N.; Sculean, A.; Potempa, J.; Moeller, B.; Buchholz, M.; Eick, S. Expression of human and Porphyromonas gingivalis glutaminyl cyclases in periodontitis and rheumatoid arthritis-A pilot study (2019), Arch. Oral Biol., 97, 223-230 .
[Li 2016] Li, M.; Dong, Y.; Yu, X.; Zou, Y.; Zheng, Y.; Bu, X.; Quan, J.; He, Z.; Wu, H. Inhibitory effect of flavonoids on human glutaminyl cyclase (2016), Bioorg. Med. Chem., 24, 2280-2286 .
[Wu 2019] Wu, Z.; Weng, L.; Zhang, T.; Tian, H.; Fang, L.; Teng, H.; Zhang, W.; Gao, J.; Hao, Y.; Li, Y.; Zhou, H.; Wang, P. Identification of glutaminyl cyclase isoenzyme isoQC as a regulator of SIRPalpha-CD47 axis (2019), Cell Res., 29, 502-505 .
[Xu 2019] Xu, A.; He, F.; Yu, C.; Qu, Y.; Zhang, Q.; Lv, J.; Zhang, X.; Ran, Y.; Wei, C.; Wu, J. The development of small molecule inhibitors of glutaminyl cyclase and isoglutaminyl cyclase for Alzheimers disease (2019), ChemistrySelect, 4, 10591-10600 .
[Schlenzig 2018] Schlenzig, D.; Cynis, H.; Hartlage-Ruebsamen, M.; Zeitschel, U.; Menge, K.; Fothe, A.; Ramsbeck, D.; Spahn, C.; Wermann, M.; Rossner, S.; Buchholz, M.; Schilling, S.; Demuth, H.U. Dipeptidyl-peptidase activity of meprin beta links N-truncation of Abeta with glutaminyl cyclase-catalyzed pGlu-Abeta formation (2018), J. Alzheimers Dis., 66, 359-375 .
[Pozzi 2018] Pozzi, C.; Di Pisa, F.; Benvenuti, M.; Mangani, S. The structure of the human glutaminyl cyclase-SEN177 complex indicates routes for developing new potent inhibitors as possible agents for the treatment of neurological disorders (2018), J. Biol. Inorg. Chem., 23, 1219-1226 .
[Vijayasarathy 2018] Vijayasarathy, M.; Basheer, S.M.; Balaram, P. Cone snail glutaminyl cyclase sequences from transcriptomic analysis and mass spectrometric characterization of two pyroglutamyl conotoxins (2018), J. Proteome Res., 17, 2695-2703 .
[Hielscher-Michael 2016] Hielscher-Michael, S.; Griehl, C.; Buchholz, M.; Demuth, H.U.; Arnold, N.; Wessjohann, L.A. Natural products from microalgae with potential against Alzheimers disease sulfolipids are potent glutaminyl cyclase inhibitors (2016), Mar. Drugs, 14, 203 .
[Hartlage-Ruebsamen 2018] Hartlage-Ruebsamen, M.; Bluhm, A.; Piechotta, A.; Linnert, M.; Rahfeld, J.U.; Demuth, H.U.; Lues, I.; Kuhn, P.H.; Lichtenthaler, S.F.; Rossner, S.; Hoefling, C. Immunohistochemical evidence from APP-transgenic mice for glutaminyl cyclase as drug target to diminish pE-Abeta formation (2018), Molecules, 23, 924 .
[Logtenberg 2019] Logtenberg, M.E.W.; Jansen, J.H.M.; Raaben, M.; Toebes, M.; Franke, K.; Brandsma, A.M.; Matlung, H.L.; Fauster, A.; Gomez-Eerland, R.; Bakker, N.A.M.; van der Schot, S.; Marijt, K.A.; Verdoes, M.; Haanen, J.B.A.G.; van den Berg, J.H.; Neefjes, J.; van den Berg, T.K.; Brummelkamp, T.R.; Leusen, J.H.W.; Scheeren, F.A.; Schumacher, T.N. Glutaminyl cyclase is an enzymatic modifier of the CD47-SIRPalpha axis and a target for cancer immunotherapy (2019), Nat. Med., 25, 612-619 .
[Vijayan 2019] Vijayan, D.K.; Zhang, K.Y.J. Human glutaminyl cyclase Structure, function, inhibitors and involvement in Alzheimers disease (2019), Pharmacol. Res., 147, 104342 .
[Tran 2019] Tran, P.; Hoang, V.; Lee, J.; Hien, T.; Tung, N.; Ngo, S. In vitro and in silico determination of glutaminyl cyclase inhibitors (2019), RSC Adv., 9, 29619-29627 .